fbxw11b (ZFIN:ZDB-GENE-040426-2903)
Organism: Danio rerio
Type: Gene Ontology causal activity model

Annotated activities:
- fbxw11b acts causally upstream of or within sprouting angiogenesis [genetic interaction: PMID 22711876]